ponceau 4R
Homo sapiens, Comparative Toxicogenomics Database, MeSH C576297

Interactions in context:
- HNMT gene SNP affects the susceptibility to [6-hydroxy-5-((p- sulfophenyl)azo)-2-naphthalenesulfonic acid disodium salt co-treated with azo rubin S co-treated with Tartrazine co-treated with ponceau 4R co-treated with Sodium Benzoate] (PMID 20551163)
- SLC6A3 gene SNP affects the susceptibility to [6-hydroxy-5-((p- sulfophenyl)azo)-2-naphthalenesulfonic acid disodium salt co-treated with azo rubin S co-treated with Tartrazine co-treated with ponceau 4R co-treated with Sodium Benzoate] (PMID 20551163)

Effects on cell and tissue processes:
- [HNMT gene SNP affects the susceptibility to [6-hydroxy-5-((p- sulfophenyl)azo)-2-naphthalenesulfonic acid disodium salt co-treated with azo rubin S co-treated with Tartrazine co-treated with ponceau 4R co-treated with Sodium Benzoate]] which affects behavior (PMID 20551163)
- [SLC6A3 gene SNP affects the susceptibility to [6-hydroxy-5-((p- sulfophenyl)azo)-2-naphthalenesulfonic acid disodium salt co-treated with azo rubin S co-treated with Tartrazine co-treated with ponceau 4R co-treated with Sodium Benzoate]] which affects behavior (PMID 20551163)
- ponceau 4R affects icosanoid metabolic process, in Neutrophils (PMID 29290353)
- [ponceau 4R affects icosanoid metabolic process] which results in increased abundance of F2-Isoprostanes, in Neutrophils (PMID 29290353)
- ponceau 4R affects leukotriene metabolic process, in Neutrophils (PMID 29290353)
- [ponceau 4R affects leukotriene metabolic process] which results in increased abundance of Leukotriene B4, in Neutrophils (PMID 29290353)
- ponceau 4R results in increased leukotriene production involved in inflammatory response, in Neutrophils (PMID 29290353)
- ponceau 4R results in increased prostaglandin production involved in inflammatory response, in Neutrophils (PMID 29290353)
- ponceau 4R results in decreased viral process, in Muscles, Cell Line, Tumor (PMID 31167919)
